Organism: Homo sapiens

Regulation collected from pathway and interaction resources:
- HIF1A (Hypoxia-inducible factor 1-alpha) regulates transcription of [this gene product] [HTRIdb; PMID 19828020]
- Binding partners, no direction known: APP [HINT, InnateDB; PMID 21244100, 21832049]; CRK [HINT, IntAct; PMID 26871637, 33961781, 19447967]; DTNB [HPRD, SPIKE; PMID 16189514]; PPFIA1 [HPRD, SPIKE; PMID 9624153, 16713569]; TSG101 [HPRD, SPIKE; PMID 16189514]

Intercellular roles and location: ecm, extracellular, intracellular

Target: PPFIBP2
Identifier: Q8ND30
Protein name: Liprin-beta-2